phosphate-EI (cpd16203) in ModelSEED biochemistry

Formed in:
- Phosphoenolpyruvate + EI <=> Pyruvate + phosphate-EI (rxn11166)
Consumed in:
- HPr + phosphate-EI <=> HPr-His15-phosphate + EI (rxn11164)